Organism: Homo sapiens

Complexes listed under this subunit:
1. [this subunit] x12 [PDB; PDB:8dts]

Subunit: DNAJB8